Organism: Cryptococcus neoformans (strain H99 / ATCC 208821 / CBS 10515 / FGSC 9487) (Cryptococcus neoformans var. grubii serotype A)

Sub-pathway: 5-amino-1-(5-phospho-D-ribosyl)imidazole from N(2)-formyl-N(1)-(5-phospho-D-ribosyl)glycinamide
Step 2 of 2: Bifunctional purine biosynthetic protein ADE5,7, gene ADE57, UniProt J9VYP5, EC 6.3.4.13, 6.3.3.1
  2-formamido-N(1)-(5-O-phospho-beta-D-ribosyl)acetamidine + ATP = 5-amino-1-(5-phospho-beta-D-ribosyl)imidazole + ADP + phosphate + H(+) [RHEA:23032]
  5-phospho-beta-D-ribosylamine + glycine + ATP = N(1)-(5-phospho-beta-D-ribosyl)glycinamide + ADP + phosphate + H(+) [RHEA:17453] PMID:34416230
  Cofactors: Mg(2+), Mn(2+)
  Location: Cytoplasm, cytosol
  Evidence for the pathway: curator inference (PMID:34416230)

Sub-pathway: 5-amino-1-(5-phospho-D-ribosyl)imidazole-4-carboxylate from 5-amino-1-(5-phospho-D-ribosyl)imidazole (carboxylase route)
Step 1 of 1: Phosphoribosylaminoimidazole carboxylase, gene ADE2, UniProt P0C017, EC 4.1.1.21
  5-amino-1-(5-phospho-D-ribosyl)imidazole-4-carboxylate + H(+) = 5-amino-1-(5-phospho-beta-D-ribosyl)imidazole + CO2 [RHEA:10792]

Sub-pathway: 5-formamido-1-(5-phospho-D-ribosyl)imidazole-4-carboxamide from 5-amino-1-(5-phospho-D-ribosyl)imidazole-4-carboxamide (10-formyl THF route)
Step 1 of 1: Bifunctional purine biosynthesis protein ADE16, gene ADE16, UniProt J9VJP1, EC 2.1.2.3, 3.5.4.10
  (6R)-10-formyltetrahydrofolate + 5-amino-1-(5-phospho-beta-D-ribosyl)imidazole-4-carboxamide = 5-formamido-1-(5-phospho-D-ribosyl)imidazole-4-carboxamide + (6S)-5,6,7,8-tetrahydrofolate [RHEA:22192] PMID:36063996
  IMP + H2O = 5-formamido-1-(5-phospho-D-ribosyl)imidazole-4-carboxamide [RHEA:18445] PMID:36063996
  Location: Cytoplasm, cytosol
  Evidence for the pathway: experimental (PMID:36063996)

Sub-pathway: IMP from 5-formamido-1-(5-phospho-D-ribosyl)imidazole-4-carboxamide
Step 1 of 1: Bifunctional purine biosynthesis protein ADE16, gene ADE16, UniProt J9VJP1, EC 2.1.2.3, 3.5.4.10
  (6R)-10-formyltetrahydrofolate + 5-amino-1-(5-phospho-beta-D-ribosyl)imidazole-4-carboxamide = 5-formamido-1-(5-phospho-D-ribosyl)imidazole-4-carboxamide + (6S)-5,6,7,8-tetrahydrofolate [RHEA:22192] PMID:36063996
  IMP + H2O = 5-formamido-1-(5-phospho-D-ribosyl)imidazole-4-carboxamide [RHEA:18445] PMID:36063996
  Location: Cytoplasm, cytosol
  Function: Bifunctional enzyme that catalyzes the last two steps of purine biosynthesis (PubMed:36063996). Acts as a transformylase that incorporates a formyl group to the AMP analog AICAR (5-amino-1-(5-phospho-beta-D-ribosyl)imidazole-4-carboxamide) to produce the intermediate formyl-AICAR (FAICAR) (PubMed:36063996). Also catalyzes the cyclization of FAICAR to IMP (PubMed:36063996).
  Evidence for the pathway: experimental (PMID:36063996)

Sub-pathway: N(1)-(5-phospho-D-ribosyl)glycinamide from 5-phospho-alpha-D-ribose 1-diphosphate
Step 2 of 2: Bifunctional purine biosynthetic protein ADE5,7, gene ADE57, UniProt J9VYP5, EC 6.3.4.13, 6.3.3.1
  2-formamido-N(1)-(5-O-phospho-beta-D-ribosyl)acetamidine + ATP = 5-amino-1-(5-phospho-beta-D-ribosyl)imidazole + ADP + phosphate + H(+) [RHEA:23032]
  5-phospho-beta-D-ribosylamine + glycine + ATP = N(1)-(5-phospho-beta-D-ribosyl)glycinamide + ADP + phosphate + H(+) [RHEA:17453] PMID:34416230
  Cofactors: Mg(2+), Mn(2+)
  Location: Cytoplasm, cytosol
  Evidence for the pathway: curator inference

Pathway: IMP biosynthesis via de novo pathway (purine metabolism) in Cryptococcus neoformans (strain H99 / ATCC 208821 / CBS 10515 / FGSC 9487) (Cryptococcus neoformans var. grubii serotype A).
